Pathway: LPS lipid A biosynthesis
Organism: Yersinia pestis bv. Antiqua (strain Antiqua)

Class: Bacterial outer membrane biogenesis

Member: Bifunctional protein GlmU, gene glmU (YPA_4164), UniProt Q1C097, EC 2.7.7.23, 2.3.1.157
  alpha-D-glucosamine 1-phosphate + acetyl-CoA = N-acetyl-alpha-D-glucosamine 1-phosphate + CoA + H(+) [RHEA:13725]
  N-acetyl-alpha-D-glucosamine 1-phosphate + UTP + H(+) = UDP-N-acetyl-alpha-D-glucosamine + diphosphate [RHEA:13509]
  Cofactors: Mg(2+)
  Location: Cytoplasm
  Evidence for the pathway: by sequence model
